TGFB/Smads and crosstalk pathways in renal fibrosis and inflammation
Smads as therapeutic targets for chronic kidney disease. Hui Yao Lan. Kidney Res Clin Pract. 2012 Mar;31(1):4-11. PMC4715089, F1

TGF-β/Smads and crosstalk pathways in renal fibrosis and inflammation. After binding to TβRII, TGF-β1 activates the TβRI-kinase, which phosphorylates Smad2 and Smad3. The phosphorylated Smad2 and Smad3 then bind to Smad4 and form the Smad complex, which translocates into the nucleus and regulates the target gene transcription, including Smad7. Smad7 is an inhibitory Smad that functions to block Smad2/3 activation by degrading the TβRI and Smads and to inhibit NF-κB-driven inflammatory response by inducing IκBα, an inhibitor of NF-κB. Note that Ang II and AGEs can activate Smads independent of TGF-β1 via the ERK/p38/MAPK crosstalk pathway. Red arrow lines (symbols) indicate positive regulation and blue lines (symbols) indicate negative regulation. AGE, advanced glycation end-products; Ang II, angiotensin II; ERK, extracellular-signal-regulated kinases; IkBa, IκBα; MAPK, mitogen-activated protein kinase; NF-κB, nuclear factor-kappaB; TGF-β, transforming growth factor-β. (For interpretation of the references to color in this figure legend, the reader is referred to the web version of this article.)

Text mining of the figure suggests these Homo sapiens genes: IL1B, SMAD7, SMAD2, SMAD3, SMAD4
Text mining of the figure suggests these Mus musculus genes: Hba, Smad7, Smad2, Smad3, Smad4
